One subsystem of Casini2022 - Methanothermobacter marburgensis Marburg (BioModels MODEL2211290003), a genome-scale metabolic model of Methanothermobacter marburgensis str. Marburg: 4 reactions and 5 genes.

1. Phi: 3-hexulose-6-phosphate isomerase, EC 5.3.1.27
   D-Fructose 6-phosphate <-> D-arabino-Hex-3-ulose 6-phosphate, hexulose 6-phosphate  (cytosol)
   Genes: ISG34_03475 or ISG34_00645

2. fae-hps: Bifunctional enzyme Fae/Hps, EC 4.1.2.43
   D-arabino-Hex-3-ulose 6-phosphate, hexulose 6-phosphate <-> Formaldehyde, Methanal, Oxomethane + D-Ribulose 5-phosphate  (cytosol)
   Genes: ISG34_00285

3. RPIA: Ribose-5-phosphate isomerase, EC 5.3.1.6
   D-Ribulose 5-phosphate <-> Alpha-D-Ribose 5-phosphate  (cytosol)
   Genes: ISG34_04885

4. Prs: Ribose-phosphate pyrophosphokinase, EC 2.7.6.1
   ATP + Alpha-D-Ribose 5-phosphate -> AMP + Intracellular proton, H+_c + 5-Phospho-alpha-D-ribose 1-diphosphate  (cytosol)
   Genes: ISG34_05800

Genes: ISG34_03475, ISG34_00645, ISG34_00285, ISG34_04885, ISG34_05800

Subsystem: Amino Acids (Histidine), PPP (Ribulose Monophosphate)